# TcpP regulon

Organism: Vibrio cholerae O395
Source: CollecTF

Activated targets (1):
- VC0395_A0363: site TGTAATACGTCTGTAA at NC_009457.1:390515-390530, Beta-gal reporter assay, EMSA, Site directed mutagenesis [PMID:20679441 ], PMID 20679441

Regulator gene: Q93TT6
